gibberellin biosynthesis II (early C-3 hydroxylation) (MetaCyc pathway; reactions matched in BKMS-react)

1. gibberellin a15 + 2-oxoglutarate + O2 = gibberellin a37 + succinate + CO2
   enzyme:  (EC 1.14.11); gibberellin 3beta-dioxygenase (EC 1.14.11.15) [Arabidopsis thaliana GA3OX1, GA3OX2, GA3OX3, GA3OX4]
   note: natural substrates
   ids: MetaCyc RXN-6522,RXN-7680; BRENDA BS288736
2. gibberellin A12 + 2-oxoglutarate + dioxygen = gibberellin A14 + succinate + CO2
   enzyme:  (EC 1.14.11)
   note: natural substrates
   ids: MetaCyc RXN-6544
3. gibberellin A14 + dioxygen + 2-oxoglutarate = gibberellin A37 + CO2 + succinate
   enzyme:  (EC 1.14.11)
   note: natural substrates
   ids: MetaCyc RXN-7589
4. gibberellin A37 + 2-oxoglutarate + dioxygen = gibberellin A36 + succinate + CO2 + H2O
   enzyme:  (EC 1.14.20)
   note: natural substrates
   ids: MetaCyc RXN-7590
5. gibberellin A36 + dioxygen + 2-oxoglutarate + NADP+ = gibberellin A4 + succinate + CO2 + NADPH
   enzyme:  (EC 1.14.11)
   note: natural substrates
   ids: MetaCyc RXN-7591
Gene names in square brackets are Swiss-Prot proteins with that EC number.